MMP16: pathway-derived functional interactions
Reactome functional interaction network. Organism: Homo sapiens.

MMP16 acts on [catalysis] ACTA1, ACTA2, ACTB, ACTBL2, ACTC1, ACTG1, ACTG2, ACTR2, CDH1, CDH3, CTNNA1, CTNNA2, CTNNB1, JUP.
MMP16 is acted on by [catalysis] FURIN.